RIO1
Saccharomyces cerevisiae S288C, Gene Ontology annotations (SGD)

Regulator gene: S000005645, protein kinase RIO1

Targets (2):
- RIO1 (S000005645), protein kinase RIO1: target of protein kinase activity, direct assay, PMID 25851096
- RPA43 (S000005867), DNA-directed RNA polymerase I subunit RPA43: target of protein kinase activity, direct assay, PMID 25851096
